Reactions of EC class 5.2.1 outside named pathways (BKMS-react)

1. (E)-2-(2-Furyl)-3-(5-nitro-2-furyl)acrylamide = (Z)-2-(2-furyl)-3-(5-nitro-2-furyl)acrylamide
   enzyme: furylfuramide isomerase (EC 5.2.1.6)
   note: natural substrates
   ids: KEGG R04538; MetaCyc FURYLFURAMIDE-ISOMERASE-RXN; BRENDA BR215
2. peptidylproline (omega=180) = peptidylproline (omega=0)
   enzyme: peptidylprolyl isomerase (EC 5.2.1.8)
   note: natural substrates, protein
   ids: KEGG R04273; MetaCyc PEPTIDYLPROLYL-ISOMERASE-RXN; BRENDA BR217
3. 7,9,9'-cis-neurosporene = 9'-cis-neurosporene
   enzyme:  (EC 5.2.1)
   note: natural substrates
   ids: MetaCyc RXN-11400
4. 7,9'-cis-lycopene = all-trans-lycopene
   enzyme:  (EC 5.2.1)
   note: natural substrates
   ids: MetaCyc RXN-11402
5. [phospholipid] cis-olefinic fatty acid = [phospholipid] trans-olefinic fatty acid
   enzyme:  (EC 5.2.1.M1)
   note: natural substrates
   ids: MetaCyc RXN-21041
6. [phospholipid]-oleate = [phospholipid]-elaidate
   enzyme:  (EC 5.2.1.M1)
   note: natural substrates
   ids: MetaCyc RXN-21042
7. [phospholipid]-palmitoleate = [phospholipid]-palmitelaidate
   enzyme:  (EC 5.2.1.M1)
   note: natural substrates
   ids: MetaCyc RXN-21043
8. [phospholipid]-cis-vaccenate = [phospholipid]-trans-vaccenate
   enzyme:  (EC 5.2.1.M1)
   note: natural substrates
   ids: MetaCyc RXN-21044
9. palmitoleate = palmitelaidate
   enzyme:  (EC 5.2.1.M1)
   note: natural substrates
   ids: MetaCyc RXN-21045
10. trans-caffeate + hnu = cis-caffeate
   enzyme:  (EC 5.2.1)
   note: natural substrates, generic
   ids: MetaCyc RXN-8336
11. 9-cis,11-trans-linoleic acid = 9-trans,11-trans-linoleic acid
   enzyme: linoleate isomerase (EC 5.2.1.5)
   note: natural substrates
   ids: BRENDA BS390154
12. 9-cis,12-cis-linoleic acid = 9-trans,11-trans-linoleic acid
   enzyme: linoleate isomerase (EC 5.2.1.5)
   note: natural substrates
   ids: BRENDA BS390157
13. PP2A phosphatase with cis-P190 = PP2A phosphatase with trans-P190
   enzyme: peptidylprolyl isomerase (EC 5.2.1.8)
   note: natural substrates
   ids: BRENDA BS378728
14. (1Z,3R)-but-1-ene-1,2,3-tricarboxylate = (2Z)-but-2-ene-1,2,3-tricarboxylate
   enzyme: 2-methyl-cis-aconitate isomerase (EC 5.2.1.B4)
   note: natural substrates
   ids: BRENDA BR52659